olvanil
Mus musculus, Comparative Toxicogenomics Database, MeSH C054256

Interactions in context:
- olvanil inhibits the reaction [Mustard Gas results in increased expression of TAC1 protein] (PMID 15388249)
